Relations of Homo sapiens guanosine 5'-monophosphate(2-) in Recon X, through Pathway Commons
The pairs below are inferred automatically from reactions and complexes. Any citations are for those, not for the pair itself.

guanosine 5'-monophosphate(2-) is produced from 3',5'-cyclic GMP(1-) [PMID 8786098, 8884271, 9210593, 9419816, 9624146, 9716380 and 10 more]; 5'-xanthylate(2-) [PMID 6260205, 6698284, 7559506, 7706277, 8089153]; 5-O-phosphonato-alpha-D-ribofuranosyl diphosphate(5-) [PMID 3008106, 6300847, 6853490]; ADP [PMID 17727616]; GDP(3-) [PMID 177353, 211390, 6248551, 8663313, 9556635, 10400613 and 12 more]; GTP(4-) [PMID 4310599, 11278832]; IMP(2-) [PMID 12009299, 12669231]; L-glutamine; ammonium [PMID 6260205, 6698284, 7559506, 7706277, 8089153, 12009299 and 1 more]; guanine [PMID 3008106, 6300847, 6853490]; guanosine; water [PMID 4310599, 11278832, 12234496, 12600208].
guanosine 5'-monophosphate(2-) is used to produce ADP [PMID 17727616]; GDP(3-) [PMID 17727616]; IMP(2-) [PMID 218932, 8188226, 12009299, 12669231, 16359702]; ammonium [PMID 218932, 8188226, 12009299, 12669231, 16359702]; guanosine [PMID 1637327, 2129526, 2157703, 2344353, 2848805, 3036115 and 9 more].